ZDB-PUB-161204-2 Zar1 in oogenesis
GO-CAM causal activity model. Organism: Danio rerio.

Activities:
1. mRNA binding, enabled by zar1 [physical interaction: PMID 27913641]
   input: zpax4 [PMID 27913641]
   negatively regulates (-) step 2 (translation) [mutant phenotype: PMID 27913641]

2. translation
   input: zpax4 [PMID 27913641]
   part of: vitelline membrane formation (part of oocyte development) [PMID 27913641]

3. mRNA binding, enabled by zar1 [physical interaction: PMID 27913641]
   input: zp3b [PMID 27913641]
   negatively regulates (-) step 4 (translation) [mutant phenotype: PMID 27913641]

4. translation
   input: zp3b [PMID 27913641]
   part of: vitelline membrane formation (part of oocyte development) [PMID 27913641]

5. mRNA binding, enabled by zar1 [physical interaction: PMID 27913641]
   input: zp3a.2 [PMID 27913641]
   negatively regulates (-) step 6 (translation) [mutant phenotype: PMID 27913641]

6. translation
   input: zp3a.2 [PMID 27913641]
   part of: vitelline membrane formation (part of oocyte development) [PMID 27913641]

7. mRNA binding, enabled by zar1 [physical interaction: PMID 27913641]
   input: zp3.2 [PMID 27913641]
   negatively regulates (-) step 8 (translation) [mutant phenotype: PMID 27913641]

8. translation
   input: zp3.2 [PMID 27913641]
   part of: vitelline membrane formation (part of oocyte development) [PMID 27913641]

9. mRNA binding, enabled by zar1 [physical interaction: PMID 27913641]
   input: zpax1 [PMID 27913641]
   negatively regulates (-) step 10 (translation) [mutant phenotype: PMID 27913641]

10. translation
   input: zpax1 [PMID 27913641]
   part of: vitelline membrane formation (part of oocyte development) [PMID 27913641]

11. mRNA binding, enabled by zar1 [physical interaction: PMID 27913641]
   input: zp2l1 [PMID 27913641]
   negatively regulates (-) step 12 (translation) [mutant phenotype: PMID 27913641]

12. translation
   input: zp2l1 [PMID 27913641]
   part of: vitelline membrane formation (part of oocyte development) [PMID 27913641]

13. mRNA binding, enabled by zar1 [physical interaction: PMID 27913641]
   input: zp3f.1 [PMID 27913641]
   negatively regulates (-) step 14 (translation) [mutant phenotype: PMID 27913641]

14. translation
   input: zp3f.1 [PMID 27913641]
   part of: vitelline membrane formation (part of oocyte development) [PMID 27913641]
Other statements:
- protein-containing complex (made of cpeb1b, zar1) [physical interaction, sequence orthology: PMID 27913641]
- protein-containing complex (made of eif4enif1, zar1) [physical interaction: PMID 27913641]
- protein-containing complex (made of pabpc1l, zar1) [physical interaction: PMID 27913641]
- protein-containing complex (made of vtg4, zar1) [physical interaction: PMID 27913641]

Gene products: cpeb1b, eif4enif1, pabpc1l, vtg4, zar1, zp2l1, zp3.2, zp3a.2, zp3b, zp3f.1, zpax1, zpax4